A compound

## Properties
- Formula: C12H17NO2
- Exact mass: 207.1259
- Mol weight: 207.27

## Pathways
- Local analgesics (map07015)

This compound is 3-(Dimethylamino)propyl benzoate.
KEGG compound C14168

## Cross-references
- CAS: 25314-80-1
- PubChem: 7846980
- ChEBI: 34327
- NIKKAJI: J2.788.086J
